superpathway of phospholipid biosynthesis I (bacteria) (PHOSLIPSYN-PWY)

Organism: Pseudomonas aeruginosa PAO1
Source: PAMDB

Proteins
Phosphatidylserine decarboxylase proenzyme (psd, PA4957); Cardiolipin synthase (cls, PA5394); Lipopolysaccharide export system protein lptA (lptA, PA0005); CDP-diacylglycerol--glycerol-3-phosphate 3-phosphatidyltransferase (pgsA, PA2584); Phosphatidylglycerophosphatase A (pgpA, PA4050); Glycerol-3-phosphate dehydrogenase [NAD(P)+] (gpsA, PA1614); CDP-diacylglycerol--serine O-phosphatidyltransferase (pssA, PA4693); Phosphatidate cytidylyltransferase (cdsA, PA3651); probable phosphatidate cytidylyltransferase (PA2536); Acyl carrier protein (acpP, PA2966)

Metabolites
Hydrogen ion; Water; phosphate; coenzyme A; diphosphate; Carbon dioxide; ethanolamine; Glycerol; L-Serine; glycerone phosphate; sn-glycerol 3-phosphate; CMP; CTP